MNXR205903: reaction in the MetaNetX namespace

Reaction: 22:6 Cholesteryl ester + lysophosphatidylcholine = Phosphatidylcholine + cholesterol
Not balanced or not checked.
Compounds:
- 22:6 Cholesteryl ester (MNXM1506809; hmdb:HMDB0245627), C49H76O2, charge 0, SMILES CCC=CCC=CCC=CCC=CCC=CCC=CCCC(=O)OC1CCC2(C)C(=CCC3C2CCC2(C)C(C(C)CCCC(C)C)CCC32)C1
- lysophosphatidylcholine (MNXM1564021; vmhM:lpchol_hs), C9H20NO7P*, charge 1, SMILES [*]C(=O)OC[C@@H](O)COP(=O)(O)OCC[N+](C)(C)C
- Phosphatidylcholine (MNXM1564056; vmhM:pchol_hs), C10H18NO8P*2, charge 0, SMILES [*]C(=O)OCC(COP(=O)([O-])OCC[N+](C)(C)C)OC([*])=O
- cholesterol (MNXM726122; chebi:16113), C27H46O, charge 0, SMILES CC(C)CCC[C@@H](C)[C@H]1CC[C@H]2[C@@H]3CC=C4C[C@@H](O)CC[C@]4(C)[C@H]3CC[C@]12C

The same reaction in each source database:
- VMH LCAT28e: cholesterol + Phosphatidylcholine => lysophosphatidylcholine + Cholesteryl Docosahexanoate, Cholesterol-Ester (22:6, Delta 4,7,10,13,16,19)
